Pathway figure: TGFB signaling pathway
Paper: Receptor binding competition: a paradigm for regulating TGF-β family action. Erik Martinez-Hackert, et al. Cytokine Growth Factor Rev. ;57:39-54. PMC7897244, F1
Automatic matches of the figure's words to Homo sapiens gene names (unchecked): BMPR2, ACVR2A, ACVR2B, AMHR2, TGFBR2

Caption: A. Schematic representation of TGF-β family pathway activation and action. Dimeric ligand binding induces assembly of two type I- and two type II-receptors into a hexameric signaling complex, allowing the type II receptors to activate the type I receptors by phosphorylation. The active type I receptors in turn phosphorylate R-SMADs, which then form trimeric complexes with SMAD4, translocate to the nucleus and regulate gene expression. R-SMADs are divided in two functionally different branches, the SMAD1/5/8 branch (a.k.a. “the BMP-pathway”), and the SMAD2/3 branch (a.k.a. “the Activin/TGF-β-pathway”). Ligands on the left side are colored blue, on the right side they are colored green to represent their pathway selectivity. Downstream gene regulation, therefore, depends on which type I receptor forms part of the active signaling complexes. B. The TGF-β/activin and the BMP subfamilies each share a subset of type I receptors and downstream effector SMADs. Notably, the family has over 33 ligand genes in humans but only five type II and seven type I receptors, indicating that there is substantial overlap in receptor utilization.
